Reaction: N-acetylneuraminate (MNXM1106046) + 1,2-distearoylphosphatidylethanolamine (MNXM733922) = Neu5Ac-DSPE (MNXM168683) + H2O (WATER)
Not balanced or not checked.

The same reaction in each source database:
- SABIO-RK: H2O + Neu5Ac-DSPE = N-Acetylneuraminate + DSPE

Names: exo-alpha-sialidase
EC numbers: 3.2.1.18 (exo-alpha-sialidase)
Source identifiers: SABIO-RK 13669
MetaNetX MNXR132223
